Biotin biosynthesis in Pasteurella multocida (strain Pm70)

Class: Cofactor biosynthesis

Member: Putative 8-amino-7-oxononanoate synthase, gene bioF (PM1901), UniProt Q9CJU0, EC 2.3.1.47
  6-carboxyhexanoyl-[ACP] + L-alanine + H(+) = (8S)-8-amino-7-oxononanoate + holo-[ACP] + CO2 [RHEA:42288]
  Cofactors: pyridoxal 5'-phosphate

Sub-pathway: biotin from 7,8-diaminononanoate
Step 1 of 2: ATP-dependent dethiobiotin synthetase BioD 1, gene bioD1 (PM0641), UniProt Q9CN08, EC 6.3.3.3
  (7R,8S)-7,8-diammoniononanoate + CO2 + ATP = (4R,5S)-dethiobiotin + ADP + phosphate + 3 H(+) [RHEA:15805]
  Cofactors: Mg(2+)
  Location: Cytoplasm
  Evidence for the pathway: by sequence model
Step 1 of 2: ATP-dependent dethiobiotin synthetase BioD 2, gene bioD2 (PM1904), UniProt Q9CJT7, EC 6.3.3.3
  (7R,8S)-7,8-diammoniononanoate + CO2 + ATP = (4R,5S)-dethiobiotin + ADP + phosphate + 3 H(+) [RHEA:15805]
  Cofactors: Mg(2+)
  Location: Cytoplasm
  Function: Catalyzes a mechanistically unusual reaction, the ATP-dependent insertion of CO2 between the N7 and N8 nitrogen atoms of 7,8-diaminopelargonic acid (DAPA, also called 7,8-diammoniononanoate) to form a ureido ring.
  Evidence for the pathway: by sequence model
Step 2 of 2: Biotin synthase, gene bioB (PM0379), UniProt Q9CNP8, EC 2.8.1.6
  (4R,5S)-dethiobiotin + (sulfur carrier)-SH + 2 reduced [2Fe-2S]-[ferredoxin] + 2 S-adenosyl-L-methionine = (sulfur carrier)-H + biotin + 2 5'-deoxyadenosine + 2 L-methionine + 2 oxidized [2Fe-2S]-[ferredoxin] [RHEA:22060]
  Cofactors: [4Fe-4S] cluster, [2Fe-2S] cluster
  Evidence for the pathway: by sequence model
